S-(2-aminoethyl)-L-cysteine + acetyl-CoA = S-(2-acetamidoethyl)-L-cysteine + CoA + H(+)
Rhea reaction RHEA:64804

Left side:
- S-(2-aminoethyl)-L-cysteine [L-thialysinium]: CHEBI:156132; formula C5H13N2O2S, charge 1; SMILES [NH3+]CCSC[C@H]([NH3+])C(=O)[O-]
- acetyl-CoA [acetyl-CoA(4−)]: CHEBI:57288; formula C23H34N7O17P3S, charge -4; SMILES CC(=O)SCCNC(=O)CCNC(=O)[C@H](O)C(C)(C)COP(=O)([O-])OP(=O)([O-])OC[C@H]1O[C@@H](n2cnc3c(N)ncnc32)[C@H](O)[C@@H]1OP(=O)([O-])[O-]
Right side:
- S-(2-acetamidoethyl)-L-cysteine [N-acetyl-L-thialysine zwitterion]: CHEBI:156134; formula C7H14N2O3S, charge 0; SMILES CC(=O)NCCSC[C@H]([NH3+])C(=O)[O-]
- CoA [coenzyme A(4−)]: CHEBI:57287; formula C21H32N7O16P3S, charge -4; SMILES CC(C)(COP(=O)([O-])OP(=O)([O-])OC[C@H]1O[C@@H](n2cnc3c(N)ncnc32)[C@H](O)[C@@H]1OP(=O)([O-])[O-])[C@@H](O)C(=O)NCCC(=O)NCCS
- H(+) [hydron]: CHEBI:15378; formula H, charge 1; SMILES [H+]
Reaction SMILES (left to right): [NH3+]CCSC[C@H]([NH3+])C(=O)[O-].CC(=O)SCCNC(=O)CCNC(=O)[C@H](O)C(C)(C)COP(=O)([O-])OP(=O)([O-])OC[C@H]1O[C@@H](N2C=NC3=C2N=CN=C3N)[C@H](O)[C@@H]1OP(=O)([O-])[O-]>>CC(=O)NCCSC[C@H]([NH3+])C(=O)[O-].CC(C)(COP(=O)([O-])OP(=O)([O-])OC[C@H]1O[C@@H](N2C=NC3=C2N=CN=C3N)[C@H](O)[C@@H]1OP(=O)([O-])[O-])[C@@H](O)C(=O)NCCC(=O)NCCS.[H+]
Status: approved, chemically balanced.

Enzymes curated in Swiss-Prot (5 proteins, 5 organisms):
- Caenorhabditis elegans: D2023.4, Thialysine N-epsilon-acetyltransferase (O17731; physiological direction left-to-right; experimental; PMID:15283700)
- Homo sapiens (Human): SAT2, Thialysine N-epsilon-acetyltransferase (Q96F10; physiological direction left-to-right; experimental; PMID:15283699)
- Bos taurus (Bovine): SAT2, Thialysine N-epsilon-acetyltransferase (Q7PCJ8; physiological direction left-to-right; by similarity)
- Mus musculus (Mouse): Sat2, Thialysine N-epsilon-acetyltransferase (Q6P8J2; physiological direction left-to-right; by similarity)
- Sus scrofa (Pig): SAT2, Thialysine N-epsilon-acetyltransferase (Q7PCJ9; physiological direction left-to-right; by similarity)

Literature: PMID:15283700, PMID:15283699
